Curated chemical-gene interactions, Comparative Toxicogenomics Database (part 2 of 5)
Organism: Homo sapiens

- [[ascorbate-2-phosphate co-treated with the compound co-treated with XAV939 co-treated with BMP4 protein] co-treated with [INHBA protein binds to INHBA protein]] results in increased expression of HMGCS2 mRNA (PMID 34480604)
- [[ascorbate-2-phosphate co-treated with the compound co-treated with XAV939 co-treated with BMP4 protein] co-treated with [INHBA protein binds to INHBA protein]] results in increased expression of HOXA1 mRNA (PMID 34480604)
- [[ascorbate-2-phosphate co-treated with the compound co-treated with XAV939 co-treated with BMP4 protein] co-treated with [INHBA protein binds to INHBA protein]] results in increased expression of HOXB3 mRNA (PMID 34480604)
- [[ascorbate-2-phosphate co-treated with the compound co-treated with XAV939 co-treated with BMP4 protein] co-treated with [INHBA protein binds to INHBA protein]] results in increased expression of HOXD4 mRNA (PMID 34480604)
- [[ascorbate-2-phosphate co-treated with the compound co-treated with XAV939 co-treated with BMP4 protein] co-treated with [INHBA protein binds to INHBA protein]] results in increased expression of HOXD8 mRNA (PMID 34480604)
- [[ascorbate-2-phosphate co-treated with the compound co-treated with XAV939 co-treated with BMP4 protein] co-treated with [INHBA protein binds to INHBA protein]] results in increased expression of HSD3B1 mRNA (PMID 34480604)
- [[ascorbate-2-phosphate co-treated with the compound co-treated with XAV939 co-treated with BMP4 protein] co-treated with [INHBA protein binds to INHBA protein]] results in increased expression of IFI44 mRNA (PMID 34480604)
- [[ascorbate-2-phosphate co-treated with the compound co-treated with XAV939 co-treated with BMP4 protein] co-treated with [INHBA protein binds to INHBA protein]] results in increased expression of IGFBP7 mRNA (PMID 34480604)
- [[ascorbate-2-phosphate co-treated with the compound co-treated with XAV939 co-treated with BMP4 protein] co-treated with [INHBA protein binds to INHBA protein]] results in increased expression of IGHV3 mRNA (PMID 34480604)
- [[ascorbate-2-phosphate co-treated with the compound co-treated with XAV939 co-treated with BMP4 protein] co-treated with [INHBA protein binds to INHBA protein]] results in increased expression of IL1R1 mRNA (PMID 34480604)
- [[ascorbate-2-phosphate co-treated with the compound co-treated with XAV939 co-treated with BMP4 protein] co-treated with [INHBA protein binds to INHBA protein]] results in increased expression of ISL1 mRNA (PMID 34480604)
- [[ascorbate-2-phosphate co-treated with the compound co-treated with XAV939 co-treated with BMP4 protein] co-treated with [INHBA protein binds to INHBA protein]] results in increased expression of KEAP1 mRNA (PMID 34480604)
- [[ascorbate-2-phosphate co-treated with the compound co-treated with XAV939 co-treated with BMP4 protein] co-treated with [INHBA protein binds to INHBA protein]] results in increased expression of KRT6A mRNA (PMID 34480604)
- [[ascorbate-2-phosphate co-treated with the compound co-treated with XAV939 co-treated with BMP4 protein] co-treated with [INHBA protein binds to INHBA protein]] results in increased expression of LEF1 mRNA (PMID 34480604)
- [[ascorbate-2-phosphate co-treated with the compound co-treated with XAV939 co-treated with BMP4 protein] co-treated with [INHBA protein binds to INHBA protein]] results in increased expression of LUM mRNA (PMID 34480604)
- [[ascorbate-2-phosphate co-treated with the compound co-treated with XAV939 co-treated with BMP4 protein] co-treated with [INHBA protein binds to INHBA protein]] results in increased expression of MAFG mRNA (PMID 34480604)
- [[ascorbate-2-phosphate co-treated with the compound co-treated with XAV939 co-treated with BMP4 protein] co-treated with [INHBA protein binds to INHBA protein]] results in increased expression of MLIP mRNA (PMID 34480604)
- [[ascorbate-2-phosphate co-treated with the compound co-treated with XAV939 co-treated with BMP4 protein] co-treated with [INHBA protein binds to INHBA protein]] results in increased expression of MMP1 mRNA (PMID 34480604)
- [[ascorbate-2-phosphate co-treated with the compound co-treated with XAV939 co-treated with BMP4 protein] co-treated with [INHBA protein binds to INHBA protein]] results in increased expression of MPZL1 mRNA (PMID 34480604)
- [[ascorbate-2-phosphate co-treated with the compound co-treated with XAV939 co-treated with BMP4 protein] co-treated with [INHBA protein binds to INHBA protein]] results in increased expression of MYL4 mRNA (PMID 34480604)
- [[ascorbate-2-phosphate co-treated with the compound co-treated with XAV939 co-treated with BMP4 protein] co-treated with [INHBA protein binds to INHBA protein]] results in increased expression of NEUROG2 mRNA (PMID 34480604)
- [[ascorbate-2-phosphate co-treated with the compound co-treated with XAV939 co-treated with BMP4 protein] co-treated with [INHBA protein binds to INHBA protein]] results in increased expression of NQO1 mRNA (PMID 34480604)
- [[ascorbate-2-phosphate co-treated with the compound co-treated with XAV939 co-treated with BMP4 protein] co-treated with [INHBA protein binds to INHBA protein]] results in increased expression of NR2F1 mRNA (PMID 34480604)
- [[ascorbate-2-phosphate co-treated with the compound co-treated with XAV939 co-treated with BMP4 protein] co-treated with [INHBA protein binds to INHBA protein]] results in increased expression of NR2F2 mRNA (PMID 34480604)
- [[ascorbate-2-phosphate co-treated with the compound co-treated with XAV939 co-treated with BMP4 protein] co-treated with [INHBA protein binds to INHBA protein]] results in increased expression of OLIG2 mRNA (PMID 34480604)
- [[ascorbate-2-phosphate co-treated with the compound co-treated with XAV939 co-treated with BMP4 protein] co-treated with [INHBA protein binds to INHBA protein]] results in increased expression of PDE1A mRNA (PMID 34480604)
- [[ascorbate-2-phosphate co-treated with the compound co-treated with XAV939 co-treated with BMP4 protein] co-treated with [INHBA protein binds to INHBA protein]] results in increased expression of PLN mRNA (PMID 34480604)
- [[ascorbate-2-phosphate co-treated with the compound co-treated with XAV939 co-treated with BMP4 protein] co-treated with [INHBA protein binds to INHBA protein]] results in increased expression of RARA mRNA (PMID 34480604)
- [[ascorbate-2-phosphate co-treated with the compound co-treated with XAV939 co-treated with BMP4 protein] co-treated with [INHBA protein binds to INHBA protein]] results in increased expression of RBM20 mRNA (PMID 34480604)
- [[ascorbate-2-phosphate co-treated with the compound co-treated with XAV939 co-treated with BMP4 protein] co-treated with [INHBA protein binds to INHBA protein]] results in increased expression of RRAD mRNA (PMID 34480604)
- [[ascorbate-2-phosphate co-treated with the compound co-treated with XAV939 co-treated with BMP4 protein] co-treated with [INHBA protein binds to INHBA protein]] results in increased expression of SCARB1 mRNA (PMID 34480604)
- [[ascorbate-2-phosphate co-treated with the compound co-treated with XAV939 co-treated with BMP4 protein] co-treated with [INHBA protein binds to INHBA protein]] results in increased expression of SCN2A mRNA (PMID 34480604)
- [[ascorbate-2-phosphate co-treated with the compound co-treated with XAV939 co-treated with BMP4 protein] co-treated with [INHBA protein binds to INHBA protein]] results in increased expression of SEMA3C mRNA (PMID 34480604)
- [[ascorbate-2-phosphate co-treated with the compound co-treated with XAV939 co-treated with BMP4 protein] co-treated with [INHBA protein binds to INHBA protein]] results in increased expression of SERPINA1 mRNA (PMID 34480604)
- [[ascorbate-2-phosphate co-treated with the compound co-treated with XAV939 co-treated with BMP4 protein] co-treated with [INHBA protein binds to INHBA protein]] results in increased expression of SH3BP5 mRNA (PMID 34480604)
- [[ascorbate-2-phosphate co-treated with the compound co-treated with XAV939 co-treated with BMP4 protein] co-treated with [INHBA protein binds to INHBA protein]] results in increased expression of SLCO2B1 mRNA (PMID 34480604)
- [[ascorbate-2-phosphate co-treated with the compound co-treated with XAV939 co-treated with BMP4 protein] co-treated with [INHBA protein binds to INHBA protein]] results in increased expression of SQSTM1 mRNA (PMID 34480604)
- [[ascorbate-2-phosphate co-treated with the compound co-treated with XAV939 co-treated with BMP4 protein] co-treated with [INHBA protein binds to INHBA protein]] results in increased expression of TBX2 mRNA (PMID 34480604)
- [[ascorbate-2-phosphate co-treated with the compound co-treated with XAV939 co-treated with BMP4 protein] co-treated with [INHBA protein binds to INHBA protein]] results in increased expression of TFAP2A mRNA (PMID 34480604)
- [[ascorbate-2-phosphate co-treated with the compound co-treated with XAV939 co-treated with BMP4 protein] co-treated with [INHBA protein binds to INHBA protein]] results in increased expression of TFAP2B mRNA (PMID 34480604)
- [[ascorbate-2-phosphate co-treated with the compound co-treated with XAV939 co-treated with BMP4 protein] co-treated with [INHBA protein binds to INHBA protein]] results in increased expression of TF mRNA (PMID 34480604)
- [[ascorbate-2-phosphate co-treated with the compound co-treated with XAV939 co-treated with BMP4 protein] co-treated with [INHBA protein binds to INHBA protein]] results in increased expression of TM4SF4 mRNA (PMID 34480604)
- [[ascorbate-2-phosphate co-treated with the compound co-treated with XAV939 co-treated with BMP4 protein] co-treated with [INHBA protein binds to INHBA protein]] results in increased expression of TTR mRNA (PMID 34480604)
- [[ascorbate-2-phosphate co-treated with the compound co-treated with XAV939 co-treated with BMP4 protein] co-treated with [INHBA protein binds to INHBA protein]] results in increased expression of TXNRD1 mRNA (PMID 34480604)
- [[ascorbate-2-phosphate co-treated with the compound co-treated with XAV939 co-treated with BMP4 protein] co-treated with [INHBA protein binds to INHBA protein]] results in increased expression of UGT2A3 mRNA (PMID 34480604)
- [[ascorbate-2-phosphate co-treated with the compound co-treated with XAV939 co-treated with BMP4 protein] co-treated with [INHBA protein binds to INHBA protein]] results in increased expression of VCAM1 mRNA (PMID 34480604)
- [[ascorbate-2-phosphate co-treated with the compound co-treated with XAV939 co-treated with BMP4 protein] co-treated with [INHBA protein binds to INHBA protein]] results in increased expression of VGLL1 mRNA (PMID 34480604)
- [[ascorbate-2-phosphate co-treated with the compound co-treated with XAV939 co-treated with BMP4 protein] co-treated with [INHBA protein binds to INHBA protein]] results in increased expression of VTN mRNA (PMID 34480604)
- [[ascorbate-2-phosphate co-treated with the compound co-treated with XAV939 co-treated with BMP4 protein] co-treated with [INHBA protein binds to INHBA protein]] results in increased expression of ZFAND2A mRNA (PMID 34480604)
- [[Ascorbic Acid co-treated with the compound co-treated with XAV939 co-treated with BMP4 protein co-treated with FGF1 protein co-treated with WNT3A protein co-treated with HGF protein] co-treated with [INHBA protein binds to INHBA protein]] results in decreased expression of CDC20 mRNA (PMID 34480604)
- [[Ascorbic Acid co-treated with the compound co-treated with XAV939 co-treated with BMP4 protein co-treated with FGF1 protein co-treated with WNT3A protein co-treated with HGF protein] co-treated with [INHBA protein binds to INHBA protein]] results in decreased expression of CYP24A1 mRNA (PMID 34480604)
- [[Ascorbic Acid co-treated with the compound co-treated with XAV939 co-treated with BMP4 protein co-treated with FGF1 protein co-treated with WNT3A protein co-treated with HGF protein] co-treated with [INHBA protein binds to INHBA protein]] results in decreased expression of DCX mRNA (PMID 34480604)
- [[Ascorbic Acid co-treated with the compound co-treated with XAV939 co-treated with BMP4 protein co-treated with FGF1 protein co-treated with WNT3A protein co-treated with HGF protein] co-treated with [INHBA protein binds to INHBA protein]] results in decreased expression of ECSCR mRNA (PMID 34480604)
- [[Ascorbic Acid co-treated with the compound co-treated with XAV939 co-treated with BMP4 protein co-treated with FGF1 protein co-treated with WNT3A protein co-treated with HGF protein] co-treated with [INHBA protein binds to INHBA protein]] results in decreased expression of ELAVL3 mRNA (PMID 34480604)
- [[Ascorbic Acid co-treated with the compound co-treated with XAV939 co-treated with BMP4 protein co-treated with FGF1 protein co-treated with WNT3A protein co-treated with HGF protein] co-treated with [INHBA protein binds to INHBA protein]] results in decreased expression of ELAVL4 mRNA (PMID 34480604)
- [[Ascorbic Acid co-treated with the compound co-treated with XAV939 co-treated with BMP4 protein co-treated with FGF1 protein co-treated with WNT3A protein co-treated with HGF protein] co-treated with [INHBA protein binds to INHBA protein]] results in decreased expression of EMX2 mRNA (PMID 34480604)
- [[Ascorbic Acid co-treated with the compound co-treated with XAV939 co-treated with BMP4 protein co-treated with FGF1 protein co-treated with WNT3A protein co-treated with HGF protein] co-treated with [INHBA protein binds to INHBA protein]] results in decreased expression of ESRG mRNA (PMID 34480604)
- [[Ascorbic Acid co-treated with the compound co-treated with XAV939 co-treated with BMP4 protein co-treated with FGF1 protein co-treated with WNT3A protein co-treated with HGF protein] co-treated with [INHBA protein binds to INHBA protein]] results in decreased expression of FAH mRNA (PMID 34480604)
- [[Ascorbic Acid co-treated with the compound co-treated with XAV939 co-treated with BMP4 protein co-treated with FGF1 protein co-treated with WNT3A protein co-treated with HGF protein] co-treated with [INHBA protein binds to INHBA protein]] results in decreased expression of FLT1 mRNA (PMID 34480604)
- [[Ascorbic Acid co-treated with the compound co-treated with XAV939 co-treated with BMP4 protein co-treated with FGF1 protein co-treated with WNT3A protein co-treated with HGF protein] co-treated with [INHBA protein binds to INHBA protein]] results in decreased expression of FOXD3 mRNA (PMID 34480604)
- [[Ascorbic Acid co-treated with the compound co-treated with XAV939 co-treated with BMP4 protein co-treated with FGF1 protein co-treated with WNT3A protein co-treated with HGF protein] co-treated with [INHBA protein binds to INHBA protein]] results in decreased expression of FOXG1 mRNA (PMID 34480604)
- [[Ascorbic Acid co-treated with the compound co-treated with XAV939 co-treated with BMP4 protein co-treated with FGF1 protein co-treated with WNT3A protein co-treated with HGF protein] co-treated with [INHBA protein binds to INHBA protein]] results in decreased expression of GSTP1 mRNA (PMID 34480604)
- [[Ascorbic Acid co-treated with the compound co-treated with XAV939 co-treated with BMP4 protein co-treated with FGF1 protein co-treated with WNT3A protein co-treated with HGF protein] co-treated with [INHBA protein binds to INHBA protein]] results in decreased expression of H2BC14 mRNA (PMID 34480604)
- [[Ascorbic Acid co-treated with the compound co-treated with XAV939 co-treated with BMP4 protein co-treated with FGF1 protein co-treated with WNT3A protein co-treated with HGF protein] co-treated with [INHBA protein binds to INHBA protein]] results in decreased expression of HES5 mRNA (PMID 34480604)
- [[Ascorbic Acid co-treated with the compound co-treated with XAV939 co-treated with BMP4 protein co-treated with FGF1 protein co-treated with WNT3A protein co-treated with HGF protein] co-treated with [INHBA protein binds to INHBA protein]] results in decreased expression of KEAP1 mRNA (PMID 34480604)
- [[Ascorbic Acid co-treated with the compound co-treated with XAV939 co-treated with BMP4 protein co-treated with FGF1 protein co-treated with WNT3A protein co-treated with HGF protein] co-treated with [INHBA protein binds to INHBA protein]] results in decreased expression of LCK mRNA (PMID 34480604)
- [[Ascorbic Acid co-treated with the compound co-treated with XAV939 co-treated with BMP4 protein co-treated with FGF1 protein co-treated with WNT3A protein co-treated with HGF protein] co-treated with [INHBA protein binds to INHBA protein]] results in decreased expression of MAFG mRNA (PMID 34480604)
- [[Ascorbic Acid co-treated with the compound co-treated with XAV939 co-treated with BMP4 protein co-treated with FGF1 protein co-treated with WNT3A protein co-treated with HGF protein] co-treated with [INHBA protein binds to INHBA protein]] results in decreased expression of OLIG2 mRNA (PMID 34480604)
- [[Ascorbic Acid co-treated with the compound co-treated with XAV939 co-treated with BMP4 protein co-treated with FGF1 protein co-treated with WNT3A protein co-treated with HGF protein] co-treated with [INHBA protein binds to INHBA protein]] results in decreased expression of OTX2 mRNA (PMID 34480604)
- [[Ascorbic Acid co-treated with the compound co-treated with XAV939 co-treated with BMP4 protein co-treated with FGF1 protein co-treated with WNT3A protein co-treated with HGF protein] co-treated with [INHBA protein binds to INHBA protein]] results in decreased expression of POU5F1 mRNA (PMID 34480604)
- [[Ascorbic Acid co-treated with the compound co-treated with XAV939 co-treated with BMP4 protein co-treated with FGF1 protein co-treated with WNT3A protein co-treated with HGF protein] co-treated with [INHBA protein binds to INHBA protein]] results in decreased expression of SFRP2 mRNA (PMID 34480604)
- [[Ascorbic Acid co-treated with the compound co-treated with XAV939 co-treated with BMP4 protein co-treated with FGF1 protein co-treated with WNT3A protein co-treated with HGF protein] co-treated with [INHBA protein binds to INHBA protein]] results in decreased expression of SH3BP5 mRNA (PMID 34480604)
- [[Ascorbic Acid co-treated with the compound co-treated with XAV939 co-treated with BMP4 protein co-treated with FGF1 protein co-treated with WNT3A protein co-treated with HGF protein] co-treated with [INHBA protein binds to INHBA protein]] results in decreased expression of SOX1 mRNA (PMID 34480604)
- [[Ascorbic Acid co-treated with the compound co-treated with XAV939 co-treated with BMP4 protein co-treated with FGF1 protein co-treated with WNT3A protein co-treated with HGF protein] co-treated with [INHBA protein binds to INHBA protein]] results in decreased expression of SOX2 mRNA (PMID 34480604)
- [[Ascorbic Acid co-treated with the compound co-treated with XAV939 co-treated with BMP4 protein co-treated with FGF1 protein co-treated with WNT3A protein co-treated with HGF protein] co-treated with [INHBA protein binds to INHBA protein]] results in decreased expression of SPTSSB mRNA (PMID 34480604)
- [[Ascorbic Acid co-treated with the compound co-treated with XAV939 co-treated with BMP4 protein co-treated with FGF1 protein co-treated with WNT3A protein co-treated with HGF protein] co-treated with [INHBA protein binds to INHBA protein]] results in decreased expression of SRXN1 mRNA (PMID 34480604)
- [[Ascorbic Acid co-treated with the compound co-treated with XAV939 co-treated with BMP4 protein co-treated with FGF1 protein co-treated with WNT3A protein co-treated with HGF protein] co-treated with [INHBA protein binds to INHBA protein]] results in decreased expression of STMN2 mRNA (PMID 34480604)
- [[Ascorbic Acid co-treated with the compound co-treated with XAV939 co-treated with BMP4 protein co-treated with FGF1 protein co-treated with WNT3A protein co-treated with HGF protein] co-treated with [INHBA protein binds to INHBA protein]] results in increased expression of BMP5 mRNA (PMID 34480604)
- [[Ascorbic Acid co-treated with the compound co-treated with XAV939 co-treated with BMP4 protein co-treated with FGF1 protein co-treated with WNT3A protein co-treated with HGF protein] co-treated with [INHBA protein binds to INHBA protein]] results in increased expression of CDH10 mRNA (PMID 34480604)
- [[Ascorbic Acid co-treated with the compound co-treated with XAV939 co-treated with BMP4 protein co-treated with FGF1 protein co-treated with WNT3A protein co-treated with HGF protein] co-treated with [INHBA protein binds to INHBA protein]] results in increased expression of CEACAM6 mRNA (PMID 34480604)
- [[Ascorbic Acid co-treated with the compound co-treated with XAV939 co-treated with BMP4 protein co-treated with FGF1 protein co-treated with WNT3A protein co-treated with HGF protein] co-treated with [INHBA protein binds to INHBA protein]] results in increased expression of CIDEC mRNA (PMID 34480604)
- [[Ascorbic Acid co-treated with the compound co-treated with XAV939 co-treated with BMP4 protein co-treated with FGF1 protein co-treated with WNT3A protein co-treated with HGF protein] co-treated with [INHBA protein binds to INHBA protein]] results in increased expression of COL3A1 mRNA (PMID 34480604)
- [[Ascorbic Acid co-treated with the compound co-treated with XAV939 co-treated with BMP4 protein co-treated with FGF1 protein co-treated with WNT3A protein co-treated with HGF protein] co-treated with [INHBA protein binds to INHBA protein]] results in increased expression of CRYAB mRNA (PMID 34480604)
- [[Ascorbic Acid co-treated with the compound co-treated with XAV939 co-treated with BMP4 protein co-treated with FGF1 protein co-treated with WNT3A protein co-treated with HGF protein] co-treated with [INHBA protein binds to INHBA protein]] results in increased expression of CYP26B1 mRNA (PMID 34480604)
- [[Ascorbic Acid co-treated with the compound co-treated with XAV939 co-treated with BMP4 protein co-treated with FGF1 protein co-treated with WNT3A protein co-treated with HGF protein] co-treated with [INHBA protein binds to INHBA protein]] results in increased expression of CYP3A5 mRNA (PMID 34480604)
- [[Ascorbic Acid co-treated with the compound co-treated with XAV939 co-treated with BMP4 protein co-treated with FGF1 protein co-treated with WNT3A protein co-treated with HGF protein] co-treated with [INHBA protein binds to INHBA protein]] results in increased expression of DCC mRNA (PMID 34480604)
- [[Ascorbic Acid co-treated with the compound co-treated with XAV939 co-treated with BMP4 protein co-treated with FGF1 protein co-treated with WNT3A protein co-treated with HGF protein] co-treated with [INHBA protein binds to INHBA protein]] results in increased expression of DCN mRNA (PMID 34480604)
- [[Ascorbic Acid co-treated with the compound co-treated with XAV939 co-treated with BMP4 protein co-treated with FGF1 protein co-treated with WNT3A protein co-treated with HGF protein] co-treated with [INHBA protein binds to INHBA protein]] results in increased expression of DHRS9 mRNA (PMID 34480604)
- [[Ascorbic Acid co-treated with the compound co-treated with XAV939 co-treated with BMP4 protein co-treated with FGF1 protein co-treated with WNT3A protein co-treated with HGF protein] co-treated with [INHBA protein binds to INHBA protein]] results in increased expression of DNAJB1 mRNA (PMID 34480604)
- [[Ascorbic Acid co-treated with the compound co-treated with XAV939 co-treated with BMP4 protein co-treated with FGF1 protein co-treated with WNT3A protein co-treated with HGF protein] co-treated with [INHBA protein binds to INHBA protein]] results in increased expression of EBF3 mRNA (PMID 34480604)
- [[Ascorbic Acid co-treated with the compound co-treated with XAV939 co-treated with BMP4 protein co-treated with FGF1 protein co-treated with WNT3A protein co-treated with HGF protein] co-treated with [INHBA protein binds to INHBA protein]] results in increased expression of EGLN3 mRNA (PMID 34480604)
- [[Ascorbic Acid co-treated with the compound co-treated with XAV939 co-treated with BMP4 protein co-treated with FGF1 protein co-treated with WNT3A protein co-treated with HGF protein] co-treated with [INHBA protein binds to INHBA protein]] results in increased expression of FABP1 mRNA (PMID 34480604)

Compound: Chir 99021 (MeSH C473711)
